Reaction: 6 PMF (MNXM01) [side 1] + 4 H(+) (MNXM1) [side 1] + 4 Cytochrome c2 (MNXM731962) [side 1] + O2 (MNXM735438) [side 1] = 6 PMF (MNXM01) [side 2] + 4 Cytochrome c3 (MNXM731953) [side 1] + 2 H2O (WATER) [side 1]
Mass and charge balanced. Transport between compartments.

The same reaction in each source database:
- ModelSEED: O2 [inside] + 10 H+ [inside] + 4 Cytochrome c2+ [inside] = 2 H2O [inside] + 6 H+ [outside] + 4 Cytochrome c3+ [inside]

Names: cytochrome c oxidase, mitochondrial; CYOOm; cytochrome c oxidase

Source identifiers: ModelSEED rxn39073
MetaNetX MNXR182700
